# Cytokine
Organism: Mus musculus
Source: Baccin 2020

Ligand -> receptor pairs (+ joins subunits):
Bmp2 -> Acvr1 (secreted ligand; curators' verdict: correct; PMID 8006002)
Bmp2 -> Acvr2a (secreted ligand; curators' verdict: correct; PMID 20959140)
Bmp2 -> Acvr2b (secreted ligand; curators' verdict: correct; PMID 15064755)
Bmp2 -> Bmpr1a (secreted ligand; curators' verdict: correct; PMID 12700180, 11263668, 10881198, 10692589, 15064755)
Bmp2 -> Bmpr2 (secreted ligand; curators' verdict: correct; PMID 11263668, 10880440)
Bmp2 -> Eng (secreted ligand; curators' verdict: correct; PMID 9872992)
Bmp3 -> Acvr2a (secreted ligand; curators' verdict: correct; PMID 20959140)
Bmp4 -> Acvr1 (secreted ligand; curators' verdict: correct; PMID 20959140)
Bmp4 -> Acvr2a (secreted ligand; curators' verdict: correct; PMID 20959140)
Bmp4 -> Bmpr1a (secreted ligand; curators' verdict: correct; PMID 8006002, 11241215, 8702914, 7644468)
Bmp4 -> Bmpr2 (secreted ligand; curators' verdict: correct; PMID 7673243, 7644468, 8702914)
Bmp5 -> Bmpr1a (secreted ligand; curators' verdict: correct; PMID 11580864)
Bmp7 -> Acvr1 (secreted ligand; curators' verdict: correct)
Bmp7 -> Acvr2a (secreted ligand; curators' verdict: correct; PMID 7790373, 9748228, 12667445)
Bmp7 -> Acvr2b (secreted ligand; curators' verdict: correct; PMID 9748228)
Bmp7 -> Bmpr1a (secreted ligand; curators' verdict: correct; PMID 12297674, 7791754, 8605097)
Bmp7 -> Bmpr2 (secreted ligand; curators' verdict: correct; PMID 7791754)
Bmp7 -> Eng (secreted ligand; curators' verdict: correct; PMID 9872992)
Cd40lg -> Itga5+Itgb1 (secreted ligand; curators' verdict: correct; PMID 28676852)
Clcf1 -> Il6st (secreted ligand; curators' verdict: correct; PMID 10966616)
Csf1 -> Csf1r (secreted ligand; curators' verdict: correct; PMID 7883784, 2408759, 8355686)
Ebi3 -> Il27ra (secreted ligand; curators' verdict: correct; PMID 12121660)
Ebi3 -> Il6st (secreted ligand; curators' verdict: correct; PMID 28280243)
Edn1 -> Ednra (secreted ligand; curators' verdict: correct; PMID 90829707, 6479761)
Edn1 -> Ednrb (secreted ligand; curators' verdict: correct; PMID 12972292)
Edn1 -> Kel (secreted ligand; curators' verdict: correct; PMID 10438732)
Fasl -> Fas (secreted ligand; curators' verdict: correct; PMID 9126929, 9228058)
Gpi1 -> Amfr (secreted ligand; curators' verdict: correct)
Grem1 -> Kdr (secreted ligand; curators' verdict: correct; PMID 27174917)
Ifng -> Ifngr1 (secreted ligand; curators' verdict: correct; PMID 10811850, 12165521, 10986460, 11250200)
Ifng -> Ifngr2 (secreted ligand; curators' verdict: correct; PMID 10811850, 7673114)
Inhba -> Acvr2a (secreted ligand; curators' verdict: correct; PMID 12466190, 11266510)
Inhba -> Acvr2b (secreted ligand; curators' verdict: correct; PMID 9202237)
Inhba -> Eng (secreted ligand; curators' verdict: correct; PMID 9872992)
Inhba -> Tgfbr3 (secreted ligand; curators' verdict: correct; PMID 10746731)
Kitl -> Kit (both ligand; curators' verdict: correct; PMID 1698556, 1375232, 7680037)
Ltb -> Ltbr (membrane ligand; curators' verdict: correct; PMID 7995952, 7916655)
Ltb -> Tnfrsf1a (membrane ligand; curators' verdict: correct; PMID 7995952)
Osm -> Il6st (secreted ligand; curators' verdict: correct; PMID 10854424, 8999038, 16051226)
Osm -> Lifr (secreted ligand; curators' verdict: correct; PMID 10854424, 1542794, 1536831, 16051226)
Osm -> Osmr (secreted ligand; curators' verdict: correct; PMID 8999038, 10997905)
Tgfb1 -> Acvrl1 (secreted ligand; curators' verdict: correct)
Tgfb1 -> Cxcr4 (secreted ligand; curators' verdict: correct; PMID 27314628)
Tgfb1 -> Eng (secreted ligand; curators' verdict: correct; PMID 12015308)
Tgfb1 -> Itg8+Itgb1 (secreted ligand; curators' verdict: correct; PMID 12415008)
Tgfb1 -> Itgav+Itgb1 (secreted ligand; curators' verdict: correct; PMID 16258727)
Tgfb1 -> Itgav+Itgb3 (secreted ligand; curators' verdict: correct; PMID 27761847)
Tgfb1 -> Itgav+Itgb5 (secreted ligand; curators' verdict: correct; PMID 16258727)
Tgfb1 -> Itgav+Itgb6 (secreted ligand; curators' verdict: correct; PMID 16258727)
Tgfb1 -> Itgav+Itgb8 (secreted ligand; curators' verdict: correct; PMID 16258727)
Tgfb1 -> Sdc2 (secreted ligand; curators' verdict: correct; PMID 14976204)
Tgfb1 -> Tgfbr1 (secreted ligand; curators' verdict: correct; PMID 12809600, 8235612)
Tgfb1 -> Tgfbr2 (secreted ligand; curators' verdict: correct; PMID 12809600, 10716993, 7935686)
Tgfb1 -> Tgfbr3 (secreted ligand; curators' verdict: correct; PMID 7935686)
Tgfb2 -> Eng (secreted ligand; curators' verdict: correct; PMID 12015308)
Tgfb2 -> Tgfbr1 (secreted ligand; curators' verdict: correct; PMID 12809600, 11157750)
Tgfb2 -> Tgfbr2 (secreted ligand; curators' verdict: correct; PMID 12809600, 8106553, 11157754)
Tgfb2 -> Tgfbr3 (secreted ligand; curators' verdict: correct; PMID 12809600, 11157750)
Tgfb3 -> Eng (secreted ligand; curators' verdict: correct; PMID 9872992)
Tgfb3 -> Tgfbr1 (secreted ligand; curators' verdict: correct; PMID 11850637, 12060054, 12607775)
Tgfb3 -> Tgfbr2 (secreted ligand; curators' verdict: correct; PMID 11850637, 11382746, 12729750, 8106553)
Tgfb3 -> Tgfbr3 (secreted ligand; curators' verdict: correct; PMID 11382746)
Timp1 -> Cd63 (ecm ligand; curators' verdict: correct; PMID 16917503)
Tnf -> Ltbr (both ligand; curators' verdict: correct; PMID 24636534)
Tnf -> Tnfrsf1a (both ligand; curators' verdict: correct; PMID 7852363, 10634209, 14743216, 19084540)
Tnf -> Tnfrsf1b (both ligand; curators' verdict: correct; PMID 2158863, 7664431, 19084540)
Tnf -> Tnfrsf21 (both ligand; curators' verdict: correct; PMID 9714541)
Tnfsf11 -> Tnfrsf11b (both ligand; curators' verdict: correct; PMID 9568710, 11733492, 12221720, 9520411)
Tnfsf12 -> Tnfrsf12a (both ligand; curators' verdict: correct; PMID 12787562, 11728344, 12529173)
Tnfsf13b -> Tnfrsf13b (both ligand; curators' verdict: correct; PMID 10956646, 10801128)
Tnfsf13b -> Tnfrsf13c (both ligand; curators' verdict: correct; PMID 15851487, 12721620, 11509692)
Tnfsf14 -> Ltbr (secreted ligand; curators' verdict: correct; PMID 10799510, 10318773, 9462508)
Tnfsf14 -> Tnfrsf14 (secreted ligand; curators' verdict: correct; PMID 10894944, 11390428, 9462508)
Tnfsf9 -> Tnfrsf9 (membrane ligand; curators' verdict: correct; PMID 8088337, 13130507, 9045669)
Vegfa -> Flt1 (secreted ligand; curators' verdict: correct; PMID 8621427, 15637071, 17051153, 9393862)
Vegfa -> Kdr (secreted ligand; curators' verdict: correct; PMID 8621427, 15637071, 17318185)
Vegfa -> Nrp1 (secreted ligand; curators' verdict: correct; PMID 11986311, 15637071, 10409677, 9529250, 17222790, 16763549)
Vegfa -> Nrp2 (secreted ligand; curators' verdict: correct; PMID 10748121)
Wnt2 -> Fzd1 (secreted ligand; curators' verdict: correct; PMID 10557084)
Wnt2 -> Fzd5 (secreted ligand; curators' verdict: correct; PMID 24032637)
Wnt2 -> Fzd9 (secreted ligand; curators' verdict: correct; PMID 12138115)
Wnt5a -> Fzd1 (secreted ligand; curators' verdict: correct; PMID 10557084)
Wnt5a -> Fzd2 (secreted ligand; curators' verdict: correct; PMID 9389482)
Wnt5a -> Fzd4 (secreted ligand; curators' verdict: correct; PMID 10990458)
Wnt5a -> Fzd5 (secreted ligand; curators' verdict: correct; PMID 9054360)
Wnt5a -> Fzd6 (secreted ligand; curators' verdict: correct; PMID 21665003)
Wnt5a -> Fzd7 (secreted ligand; curators' verdict: correct; PMID 10990458)
Wnt5a -> Lpr5 (secreted ligand; curators' verdict: correct; PMID 28143772)
Wnt5a -> Lrp5 (secreted ligand; curators' verdict: correct; PMID 19056682)
Wnt5a -> Lrp6 (secreted ligand; curators' verdict: correct; PMID 28143772)
Wnt5a -> Ryk (secreted ligand; curators' verdict: correct; PMID 15598975)
Ccl27a -> Ackr2 (secreted ligand; curators' verdict: incorrect; PMID 11821900, 10725697, 10725696)
Clcf1 -> Cntfr (secreted ligand; curators' verdict: incorrect; PMID 10966616, 11294841, 11285233)
Clcf1 -> Crlf1 (secreted ligand; curators' verdict: incorrect)
Inhba -> Acvr1 (secreted ligand; curators' verdict: incorrect; PMID 11266516)
Inhba -> Bambi (secreted ligand; curators' verdict: incorrect; PMID 10918299)
Kitl -> Epor (both ligand; curators' verdict: incorrect; PMID 11124255)
Ltb -> Cd40 (membrane ligand; curators' verdict: incorrect; PMID 7916655)
Vegfa -> Gpc1 (ecm ligand; curators' verdict: incorrect; PMID 10196157)
Wnt2 -> Fzd7 (secreted ligand; curators' verdict: incorrect)
Clcf1 -> Lifr (secreted ligand; curators' verdict: irrelevant; PMID 10966616)
Tnf -> Traf2 (both ligand; curators' verdict: irrelevant; PMID 12887920)
Tnfsf9 -> Traf2 (membrane ligand; curators' verdict: irrelevant; PMID 9607925)
Tgfb2 -> Acvr1 (secreted ligand; curators' verdict: likely; PMID 21102460)
Tgfb3 -> Acvrl1 (secreted ligand; curators' verdict: likely)
Areg -> Egfr (membrane ligand; curators' verdict: not expressed; PMID 2466334, 10085134)
Areg -> Erbb3 (membrane ligand; curators' verdict: not expressed)
Bmp10 -> Acvr2a (secreted ligand; curators' verdict: not expressed; PMID 16049014)
Bmp10 -> Acvrl1 (secreted ligand; curators' verdict: not expressed; PMID 17068149)
Bmp10 -> Bmpr1a (secreted ligand; curators' verdict: not expressed; PMID 16049014)
Bmp10 -> Bmpr1b (secreted ligand; curators' verdict: not expressed)
Bmp10 -> Bmpr2 (secreted ligand; curators' verdict: not expressed; PMID 16049014)
Bmp10 -> Eng (secreted ligand; curators' verdict: not expressed)
Bmp15 -> Acvr2a (secreted ligand; curators' verdict: not expressed)
Bmp15 -> Bmpr1a (secreted ligand; curators' verdict: not expressed)
Bmp15 -> Bmpr1b (secreted ligand; curators' verdict: not expressed)
Bmp15 -> Bmpr2 (secreted ligand; curators' verdict: not expressed; PMID 12419820)
Bmp2 -> Bmpr1b (secreted ligand; curators' verdict: not expressed; PMID 12700180, 7811286, 9872992, 15064755)
Bmp2 -> Hfe2 (secreted ligand; curators' verdict: not expressed)
Bmp4 -> Bmpr1b (secreted ligand; curators' verdict: not expressed; PMID 8006002, 11282024, 8702914, 7811286)
Bmp6 -> Acvr1 (secreted ligand; curators' verdict: not expressed; PMID 12297674)
Bmp6 -> Acvr2a (secreted ligand; curators' verdict: not expressed; PMID 10504300)
Bmp6 -> Bmpr1a (secreted ligand; curators' verdict: not expressed; PMID 12297674, 10504300, 11401330)
Bmp6 -> Bmpr1b (secreted ligand; curators' verdict: not expressed; PMID 10504300, 11401330)
Bmp6 -> Bmpr2 (secreted ligand; curators' verdict: not expressed; PMID 11401330)
Bmp7 -> Bmpr1b (ecm ligand; curators' verdict: not expressed)
Ccl27a -> Ccr10 (secreted ligand; curators' verdict: not expressed; PMID 12718728, 10725697, 11821900)
Cd70 -> Cd27 (membrane ligand; curators' verdict: not expressed; PMID 8120384, 8186199, 8580829, 15723067, 7479974, 9862673, 9767422)
Cntf -> Cntfr (secreted ligand; curators' verdict: not expressed; PMID 8627290, 7810882, 10812968)
Cntf -> Il6ra (secreted ligand; curators' verdict: not expressed; PMID 1281789)
Cntf -> Il6st (secreted ligand; curators' verdict: not expressed; PMID 12643274, 16051226)
Cntf -> Lifr (secreted ligand; curators' verdict: not expressed; PMID 12643274, 16051226)
Csf2 -> Csf1r (secreted ligand; curators' verdict: not expressed)
Csf2 -> Csf2ra (secreted ligand; curators' verdict: not expressed; PMID 2828352, 10572088, 1702217, 8910448, 9211889)
Csf2 -> Csf2rb2 (secreted ligand; curators' verdict: not expressed; PMID 2828352, 8278375, 2645577)
Csf2 -> Csf3r (secreted ligand; curators' verdict: not expressed; PMID 11091218)
Csf2 -> Il3ra (secreted ligand; curators' verdict: not expressed; PMID 7957082)
Csf2 -> Sdc2 (secreted ligand; curators' verdict: not expressed; PMID 10734053)
Csf3 -> Csf1r (secreted ligand; curators' verdict: not expressed)
Csf3 -> Csf3r (secreted ligand; curators' verdict: not expressed; PMID 10364174)
Ctf1 -> Il6st (secreted ligand; curators' verdict: not expressed; PMID 11834704)
Ctf1 -> Lifr (secreted ligand; curators' verdict: not expressed; PMID 11834704)
Fgf2 -> Cd44 (secreted ligand; curators' verdict: not expressed; PMID 7532176)
Fgf2 -> Fgfr1 (secreted ligand; curators' verdict: not expressed; PMID 10950949, 11030354)
Fgf2 -> Fgfr2 (secreted ligand; curators' verdict: not expressed; PMID 8663044)
Fgf2 -> Fgfr3 (secreted ligand; curators' verdict: not expressed)
Fgf2 -> Fgfr4 (secreted ligand; curators' verdict: not expressed)
Fgf2 -> Fgfrl1 (secreted ligand; curators' verdict: not expressed; PMID 11418238)
Fgf2 -> Gpc4 (secreted ligand; curators' verdict: not expressed; PMID 11066092)
Fgf2 -> Nrp1 (secreted ligand; curators' verdict: not expressed; PMID 15695515)
Fgf2 -> Sdc1 (secreted ligand; curators' verdict: not expressed; PMID 16982797)
Fgf2 -> Sdc2 (secreted ligand; curators' verdict: not expressed)
Fgf2 -> Sdc3 (secreted ligand; curators' verdict: not expressed; PMID 16982797, 8344959)
Fgf2 -> Sdc4 (secreted ligand; curators' verdict: not expressed; PMID 9012653)
Flt3l -> Flt3 (secreted ligand; curators' verdict: not expressed; PMID 15147956, 9651358, 7505204)
Gdf11 -> Acvr1b (secreted ligand; curators' verdict: not expressed; PMID 12414726)
Gdf11 -> Acvr2a (secreted ligand; curators' verdict: not expressed; PMID 12414726)
Gdf11 -> Acvr2b (secreted ligand; curators' verdict: not expressed)
Gdf2 -> Acvr1 (secreted ligand; curators' verdict: not expressed)
Gdf2 -> Acvr2a (secreted ligand; curators' verdict: not expressed)
Gdf2 -> Acvr2b (secreted ligand; curators' verdict: not expressed)
Gdf2 -> Acvrl1 (secreted ligand; curators' verdict: not expressed; PMID 17068149)
Gdf2 -> Bmpr2 (secreted ligand; curators' verdict: not expressed)
Gdf2 -> Eng (secreted ligand; curators' verdict: not expressed)
Gdf5 -> Acvr1 (secreted ligand; curators' verdict: not expressed; PMID 8702914)
Gdf5 -> Acvr2a (secreted ligand; curators' verdict: not expressed; PMID 8702914)
Gdf5 -> Acvr2b (secreted ligand; curators' verdict: not expressed; PMID 8702914)
Gdf5 -> Bmpr1a (secreted ligand; curators' verdict: not expressed; PMID 11282024, 9525338)
Gdf5 -> Bmpr1b (secreted ligand; curators' verdict: not expressed; PMID 8702914, 15569154, 11282024)
Gdf5 -> Bmpr2 (secreted ligand; curators' verdict: not expressed)
Gdf5 -> Ror2 (secreted ligand; curators' verdict: not expressed; PMID 15569154)
Gdf6 -> Bmpr1a (secreted ligand; curators' verdict: not expressed)
Gdf6 -> Bmpr1b (secreted ligand; curators' verdict: not expressed; PMID 9525338)
Gdf6 -> Bmpr2 (secreted ligand; curators' verdict: not expressed)
Gdf7 -> Acvr2a (secreted ligand; curators' verdict: not expressed; PMID 16049014)
Gdf7 -> Bmpr1a (secreted ligand; curators' verdict: not expressed; PMID 16049014)
Gdf7 -> Bmpr2 (secreted ligand; curators' verdict: not expressed; PMID 16049014)
Gdf9 -> Acvr2a (secreted ligand; curators' verdict: not expressed; PMID 12135884)
Gdf9 -> Bmpr1a (secreted ligand; curators' verdict: not expressed; PMID 12135884, 10712517)
Gdf9 -> Bmpr1b (secreted ligand; curators' verdict: not expressed; PMID 12135884)
Gdf9 -> Bmpr2 (secreted ligand; curators' verdict: not expressed)
Gdf9 -> Fxyd6 (secreted ligand; curators' verdict: not expressed; PMID 16169070)
Gdf9 -> Orai2 (secreted ligand; curators' verdict: not expressed; PMID 16169070)
Gdf9 -> Tgfbr1 (secreted ligand; curators' verdict: not expressed; PMID 14684852)
Gm13271 -> Ifnar1 (secreted ligand; curators' verdict: not expressed)
Gm13271 -> Ifnar2 (secreted ligand; curators' verdict: not expressed; PMID 11278538)
Ifna15 -> Ifnar1 (secreted ligand; curators' verdict: not expressed)
Ifna15 -> Ifnar2 (secreted ligand; curators' verdict: not expressed)
Ifna16 -> Ifnar1 (secreted ligand; curators' verdict: not expressed)
Ifna16 -> Ifnar2 (secreted ligand; curators' verdict: not expressed)
Ifna4 -> Ifnar1 (secreted ligand; curators' verdict: not expressed)
Ifna4 -> Ifnar2 (secreted ligand; curators' verdict: not expressed; PMID 8969169)
Ifnb1 -> Ifnar1 (secreted ligand; curators' verdict: not expressed)
Ifnb1 -> Ifnar2 (secreted ligand; curators' verdict: not expressed)
Ifnl2 -> Ifnlr1 (secreted ligand; curators' verdict: not expressed)
Ifnl2 -> Il10rb (secreted ligand; curators' verdict: not expressed)
Inha -> Acvr2a (secreted ligand; curators' verdict: not expressed; PMID 12493742)
Inha -> Tgfbr3 (secreted ligand; curators' verdict: not expressed)
Inhba -> Acvr1b (secreted ligand; curators' verdict: not expressed)
Inhbb -> Acvr1 (secreted ligand; curators' verdict: not expressed; PMID 11266516)
Inhbb -> Acvr1b (secreted ligand; curators' verdict: not expressed; PMID 11266516, 12032389, 15196700)
Inhbb -> Acvr1c (secreted ligand; curators' verdict: not expressed; PMID 15196700)
Inhbb -> Acvr2a (secreted ligand; curators' verdict: not expressed)
Inhbb -> Acvr2b (secreted ligand; curators' verdict: not expressed; PMID 9202237)
Inhbc -> Acvr1 (secreted ligand; curators' verdict: not expressed; PMID 12651901)
Inhbc -> Acvr1b (secreted ligand; curators' verdict: not expressed; PMID 12651901)
Inhbc -> Acvr2a (secreted ligand; curators' verdict: not expressed; PMID 12651901)
Inhbc -> Acvr2b (secreted ligand; curators' verdict: not expressed; PMID 12651901)
Lefty2 -> Acvr2b (ecm ligand; curators' verdict: not expressed; PMID 11952836)
Lif -> Il6st (secreted ligand; curators' verdict: not expressed)
Lif -> Lifr (secreted ligand; curators' verdict: not expressed; PMID 9716487, 12601009, 16051226)
Lta -> Ltbr (secreted ligand; curators' verdict: not expressed; PMID 8171323)
Lta -> Tnfrsf14 (secreted ligand; curators' verdict: not expressed; PMID 9153189, 9462508)
Lta -> Tnfrsf1a (secreted ligand; curators' verdict: not expressed; PMID 8387891)
Lta -> Tnfrsf1b (secreted ligand; curators' verdict: not expressed; PMID 9552007, 8123048, 2160731)
Mstn -> Acvr2b (secreted ligand; curators' verdict: not expressed; PMID 11459935)
Ndp -> Fzd4 (ecm ligand; curators' verdict: not expressed; PMID 15035989)
Ndp -> Lgr4 (ecm ligand; curators' verdict: not expressed; PMID 23444378)
Nodal -> Acvr1b (secreted ligand; curators' verdict: not expressed; PMID 11952836)
Nodal -> Acvr1c (secreted ligand; curators' verdict: not expressed; PMID 12606401)
Nodal -> Acvr2a (secreted ligand; curators' verdict: not expressed; PMID 11952836)
Nodal -> Acvr2b (secreted ligand; curators' verdict: not expressed; PMID 11952836)
Scgb3a1 -> Marco (secreted ligand; curators' verdict: not expressed; PMID 12847263)
Thpo -> Mpl (secreted ligand; curators' verdict: not expressed; PMID 10495959, 9766811)
Tnfsf10 -> Tnfrsf10b (membrane ligand; curators' verdict: not expressed; PMID 15766588, 9325248, 9242610, 10549288, 9082980, 9311998, 9613612, 9314565, 9430226)
Tnfsf10 -> Tnfrsf11b (membrane ligand; curators' verdict: not expressed; PMID 9520411, 12221720)
Tnfsf11 -> Tnfrsf11a (both ligand; curators' verdict: not expressed; PMID 11581298, 9367155)
Tnfsf12 -> Tnfrsf25 (secreted ligand; curators' verdict: not expressed; PMID 11094155)
Tnfsf13 -> Fas (both ligand; curators' verdict: not expressed; PMID 10706119)
Tnfsf13 -> Sdc2 (both ligand; curators' verdict: not expressed; PMID 15846369)
Tnfsf13 -> Tnfrsf11b (both ligand; curators' verdict: not expressed; PMID 10706119)
Tnfsf13 -> Tnfrsf13b (both ligand; curators' verdict: not expressed)
Tnfsf13 -> Tnfrsf14 (both ligand; curators' verdict: not expressed; PMID 10706119)
Tnfsf13 -> Tnfrsf17 (both ligand; curators' verdict: not expressed; PMID 14764606, 10973284)
Tnfsf13 -> Tnfrsf1a (both ligand; curators' verdict: not expressed; PMID 10706119)
Tnfsf13b -> Tnfrsf17 (both ligand; curators' verdict: not expressed; PMID 10973284, 10908663, 10801128)
Tnfsf15 -> Tnfrsf25 (membrane ligand; curators' verdict: not expressed; PMID 11911831)
Tnfsf18 -> Tnfrsf18 (membrane ligand; curators' verdict: not expressed; PMID 10037686, 10074428)
Tnfsf4 -> Tnfrsf4 (membrane ligand; curators' verdict: not expressed; PMID 12134113)
Tnfsf4 -> Traf2 (membrane ligand; curators' verdict: not expressed; PMID 9418902)
Tnfsf8 -> Tnfrsf8 (membrane ligand; curators' verdict: not expressed; PMID 8391931, 11754357)
Tslp -> Il7r (secreted ligand; curators' verdict: not expressed; PMID 11418668)
Vegfa -> Ephb2 (secreted ligand; curators' verdict: not expressed; PMID 17318185)
Wnt1 -> Fzd3 (secreted ligand; curators' verdict: not expressed; PMID 14642436)
Wnt1 -> Fzd8 (secreted ligand; curators' verdict: not expressed)
Wnt1 -> Fzd9 (secreted ligand; curators' verdict: not expressed)
Wnt1 -> Lrp5 (secreted ligand; curators' verdict: not expressed; PMID 11336703)
Wnt1 -> Lrp6 (secreted ligand; curators' verdict: not expressed; PMID 11029007, 11448771)
Wnt1 -> Ryk (secreted ligand; curators' verdict: not expressed)
Wnt2 -> Fzd8 (ecm ligand; curators' verdict: not expressed)
Wnt5a -> Fzd8 (secreted ligand; curators' verdict: not expressed)
Wnt5a -> Ror1 (secreted ligand; curators' verdict: not expressed)
Wnt5a -> Ror2 (secreted ligand; curators' verdict: not expressed; PMID 12839624)
Wnt7a -> Fzd10 (secreted ligand; curators' verdict: not expressed)
Wnt7a -> Fzd5 (secreted ligand; curators' verdict: not expressed)
Wnt7a -> Fzd9 (secreted ligand; curators' verdict: not expressed; PMID 15705594)

Ligand-side genes: Areg (Amphiregulin); Bmp10 (Bone morphogenetic protein 10); Bmp15 (Bone morphogenetic protein 15); Bmp2 (Bone morphogenetic protein 2); Bmp3 (Bone morphogenetic protein 3); Bmp4 (Bone morphogenetic protein 4); Bmp5 (Bone morphogenetic protein 5); Bmp6 (Bone morphogenetic protein 6); Bmp7 (Bone morphogenetic protein 7); Ccl27a; Cd40lg (CD40 ligand); Cd70 (CD70 antigen); Clcf1 (Cardiotrophin-like cytokine factor 1); Cntf (Ciliary neurotrophic factor); Csf1 (Macrophage colony-stimulating factor 1); Csf2 (Granulocyte-macrophage colony-stimulating factor); Csf3 (Granulocyte colony-stimulating factor); Ctf1 (Cardiotrophin-1); Ebi3 (Interleukin-27 subunit beta); Edn1 (Endothelin-1); Fasl; Fgf2 (Fibroblast growth factor 2); Flt3l; Gdf11 (Growth/differentiation factor 11); Gdf2 (Growth/differentiation factor 2); Gdf5 (Growth/differentiation factor 5); Gdf6 (Growth/differentiation factor 6); Gdf7 (Growth/differentiation factor 7); Gdf9 (Growth/differentiation factor 9); Gm13271; Gpi1; Grem1 (Gremlin-1); Ifna15; Ifna16; Ifna4 (Interferon alpha-4); Ifnb1 (Interferon beta); Ifng (Interferon gamma); Ifnl2 (Interferon lambda-2); Inha (Inhibin alpha chain); Inhba (Inhibin beta A chain); Inhbb (Inhibin beta B chain); Inhbc (Inhibin beta C chain); Kitl; Lefty2 (Left-right determination factor 2); Lif (Leukemia inhibitory factor); Lta (Lymphotoxin-alpha); Ltb (Lymphotoxin-beta); Mstn (Growth/differentiation factor 8); Ndp (Norrin); Nodal (Nodal); Osm (Oncostatin-M); Scgb3a1 (Secretoglobin family 3A member 1); Tgfb1 (Transforming growth factor beta-1 proprotein); Tgfb2 (Transforming growth factor beta-2 proprotein); Tgfb3 (Transforming growth factor beta-3 proprotein); Thpo (Thrombopoietin); Timp1 (Metalloproteinase inhibitor 1); Tnf (Tumor necrosis factor); Tnfsf10 (Tumor necrosis factor ligand superfamily member 10); Tnfsf11 (Tumor necrosis factor ligand superfamily member 11); Tnfsf12 (Tumor necrosis factor ligand superfamily member 12); Tnfsf13 (Tumor necrosis factor ligand superfamily member 13); Tnfsf13b (Tumor necrosis factor ligand superfamily member 13B); Tnfsf14 (Tumor necrosis factor ligand superfamily member 14); Tnfsf15 (Tumor necrosis factor ligand superfamily member 15); Tnfsf18 (Tumor necrosis factor ligand superfamily member 18); Tnfsf4 (Tumor necrosis factor ligand superfamily member 4); Tnfsf8 (Tumor necrosis factor ligand superfamily member 8); Tnfsf9 (Tumor necrosis factor ligand superfamily member 9); Tslp (Thymic stromal lymphopoietin); Vegfa (Vascular endothelial growth factor A, long form); Wnt1 (Proto-oncogene Wnt-1); Wnt2 (Protein Wnt-2); Wnt5a (Protein Wnt-5a); Wnt7a (Protein Wnt-7a)
Receptor genes: Ackr2 (Atypical chemokine receptor 2); Acvr1 (Activin receptor type-1); Acvr1b (Activin receptor type-1B); Acvr1c (Activin receptor type-1C); Acvr2a (Activin receptor type-2A); Acvr2b (Activin receptor type-2B); Acvrl1 (Activin receptor type-1-like); Amfr (E3 ubiquitin-protein ligase AMFR); Bambi (BMP and activin membrane-bound inhibitor homolog); Bmpr1a (Bone morphogenetic protein receptor type-1A); Bmpr1b (Bone morphogenetic protein receptor type-1B); Bmpr2 (Bone morphogenetic protein receptor type-2); Ccr10 (C-C chemokine receptor type 10); Cd27 (CD27 antigen); Cd40 (Tumor necrosis factor receptor superfamily member 5); Cd44 (CD44 antigen); Cd63 (CD63 antigen); Cntfr (Ciliary neurotrophic factor receptor subunit alpha); Crlf1 (Cytokine receptor-like factor 1); Csf1r (Macrophage colony-stimulating factor 1 receptor); Csf2ra (Granulocyte-macrophage colony-stimulating factor receptor subunit alpha); Csf2rb2 (Interleukin-3 receptor class 2 subunit beta); Csf3r (Granulocyte colony-stimulating factor receptor); Cxcr4 (C-X-C chemokine receptor type 4); Ednra (Endothelin-1 receptor); Ednrb (Endothelin receptor type B); Egfr (Epidermal growth factor receptor); Eng (Endoglin); Ephb2 (Ephrin type-B receptor 2); Epor (Erythropoietin receptor); Erbb3 (Receptor tyrosine-protein kinase erbB-3); Fas (Tumor necrosis factor receptor superfamily member 6); Fgfr1 (Fibroblast growth factor receptor 1); Fgfr2 (Fibroblast growth factor receptor 2); Fgfr3 (Fibroblast growth factor receptor 3); Fgfr4 (Fibroblast growth factor receptor 4); Fgfrl1 (Fibroblast growth factor receptor-like 1); Flt1 (Vascular endothelial growth factor receptor 1); Flt3 (Receptor-type tyrosine-protein kinase FLT3); Fxyd6 (FXYD domain-containing ion transport regulator 6); Fzd1 (Frizzled-1); Fzd10 (Frizzled-10); Fzd2 (Frizzled-2); Fzd3 (Frizzled-3); Fzd4 (Frizzled-4); Fzd5 (Frizzled-5); Fzd6 (Frizzled-6); Fzd7 (Frizzled-7); Fzd8 (Frizzled-8); Fzd9 (Frizzled-9); Gpc1 (Glypican-1); Gpc4 (Glypican-4); Hfe2; Ifnar1 (Interferon alpha/beta receptor 1); Ifnar2 (Interferon alpha/beta receptor 2); Ifngr1 (Interferon gamma receptor 1); Ifngr2; Ifnlr1 (Interferon lambda receptor 1); Il10rb (Interleukin-10 receptor subunit beta); Il27ra (Interleukin-27 receptor subunit alpha); Il3ra (Interleukin-3 receptor subunit alpha); Il6ra (Interleukin-6 receptor subunit alpha); Il6st (Interleukin-6 receptor subunit beta); Il7r (Interleukin-7 receptor subunit alpha); Itg8; Itga5 (Integrin alpha-5); Itgav (Integrin alpha-V); Itgb1 (Integrin beta-1); Itgb3 (Integrin beta-3); Itgb5 (Integrin beta-5); Itgb6 (Integrin beta-6); Itgb8 (Integrin beta-8); Kdr (Vascular endothelial growth factor receptor 2); Kel (Kell blood group glycoprotein homolog); Kit (Mast/stem cell growth factor receptor Kit); Lgr4 (Leucine-rich repeat-containing G protein-coupled receptor 4); Lifr (Leukemia inhibitory factor receptor); Lpr5; Lrp5 (Low-density lipoprotein receptor-related protein 5); Lrp6 (Low-density lipoprotein receptor-related protein 6); Ltbr (Tumor necrosis factor receptor superfamily member 3); Marco (Macrophage receptor MARCO); Mpl (Thrombopoietin receptor); Nrp1 (Neuropilin-1); Nrp2 (Neuropilin-2); Orai2 (Protein orai-2); Osmr (Oncostatin-M-specific receptor subunit beta); Ror1 (Inactive tyrosine-protein kinase transmembrane receptor ROR1); Ror2 (Tyrosine-protein kinase transmembrane receptor ROR2); Ryk (Inactive tyrosine-protein kinase RYK); Sdc1 (Syndecan-1); Sdc2 (Syndecan-2); Sdc3 (Syndecan-3); Sdc4 (Syndecan-4); Tgfbr1 (TGF-beta receptor type-1); Tgfbr2 (TGF-beta receptor type-2); Tgfbr3 (Transforming growth factor beta receptor type 3); Tnfrsf10b (Tumor necrosis factor receptor superfamily member 10B); Tnfrsf11a (Tumor necrosis factor receptor superfamily member 11A); Tnfrsf11b (Tumor necrosis factor receptor superfamily member 11B); Tnfrsf12a (Tumor necrosis factor receptor superfamily member 12A); Tnfrsf13b (Tumor necrosis factor receptor superfamily member 13B); Tnfrsf13c (Tumor necrosis factor receptor superfamily member 13C); Tnfrsf14 (Tumor necrosis factor receptor superfamily member 14); Tnfrsf17 (Tumor necrosis factor receptor superfamily member 17); Tnfrsf18 (Tumor necrosis factor receptor superfamily member 18); Tnfrsf1a (Tumor necrosis factor receptor superfamily member 1A); Tnfrsf1b (Tumor necrosis factor receptor superfamily member 1B); Tnfrsf21 (Tumor necrosis factor receptor superfamily member 21); Tnfrsf25; Tnfrsf4 (Tumor necrosis factor receptor superfamily member 4); Tnfrsf8 (Tumor necrosis factor receptor superfamily member 8); Tnfrsf9 (Tumor necrosis factor receptor superfamily member 9); Traf2 (TNF receptor-associated factor 2)